9-Riburonosyladenine
KEGG compound C11501

[Properties]
Formula: C10H11N5O5
Exact mass: 281.0760
Mol weight: 281.23

[Reactions]
Adenosine + 2 Oxygen + H2O <=> 9-Riburonosyladenine + 2 Hydrogen peroxide (R05695, EC 1.1.3.39)
5'-Dehydroadenosine + Oxygen + H2O <=> 9-Riburonosyladenine + Hydrogen peroxide (R05697, EC 1.1.3.39)

[Cross-references]
PubChem: 13671
PDB-CCD: 44A[PDBj]
J-GLOBAL: J479.759K
